OptFlux repository model Nmb_iTM560: genome-scale metabolic model of an organism that the file does not name

The model has 1519 reactions, 1568 metabolites and 562 genes. Metabolites by compartment: cytosol 666, periplasm 365, extra_organism 271, extracellular space 266.
The model file names no subsystems; reactions are grouped by the subsystem or pathway that their identifiers have in BiGG, VMH, KEGG or MetaCyc, so a group may be only a fragment of its pathway.

Subsystems (reactions, genes):
- Transport: 403, 72
- Transport, Outer Membrane Porin: 239, 3
- Reactions with no subsystem: 116, 78
- Cofactor and Prosthetic Group Biosynthesis: 106, 89
- Transport, Inner Membrane: 103, 43
- Cell Envelope Biosynthesis: 92, 34
- Glycerophospholipid metabolism: 72, 10
- Nucleotide Salvage Pathway: 54, 20
- Murein Recycling: 26, 15
- Lipopolysaccharide Biosynthesis / Recycling: 25, 25
- Alternate Carbon Metabolism: 22, 22
- Purine and Pyrimidine Biosynthesis: 21, 20
- Inorganic Ion Transport and Metabolism: 21, 18
- Arginine and proline metabolism: 20, 22
- Tyrosine, Tryptophan, and Phenylalanine Metabolism: 19, 19
- Valine, leucine, and isoleucine metabolism: 15, 12
- Threonine and Lysine Metabolism: 13, 13
- Glycolysis / Gluconeogenesis: 13, 20
- Methionine Metabolism: 12, 10
- Transport, periplasmatic: 11, 12
- Histidine metabolism: 10, 13
- Pentose phosphate pathway: 10, 9
- Citric Acid Cycle: 9, 16
- Transport, Outer Membrane: 8, 3
- Glycine and Serine Metabolism: 8, 8
- Murein Biosynthesis: 8, 7
- Oxidative Phosphorylation: 7, 28
- Membrane Lipid Metabolism: 6, 11
- Alanine and Aspartate Metabolism: 6, 5
- Pyruvate metabolism: 5, 9
- Cysteine Metabolism: 5, 8
- Folate Metabolism: 5, 4
- Anaplerotic Reactions: 5, 4
- Exchange/demand reaction: 3, 0
- Glyoxylate Metabolism: 3, 2
- Methylglyoxal Metabolism: 3, 3
- Biomass and maintenance functions: 2, 1
- Nitrogen metabolism: 2, 3
- Respiration: 2, 1
- Sulfur metabolism: 2, 4
- Alternate Carbon: 1, 1
- ROS Detoxification: 1, 1
- Glutamate metabolism: 1, 1
- Butanoate metabolism: 1, 2
- Cell wall biosynthesis: 1, 0
- Methionine and cysteine metabolism: 1, 1
- Cofactor and Prosthetic Group Metabolism: 1, 2

Biomass reaction Nm_Baart_biomass: 0.1483 lipid_NM [periplasm] + 5.55 M_protein [cytosol] + 0.0798 DNA [cytosol] + 0.4432 RNA c [cytosol] + 0.1389 pepglycan_NM [periplasm] + 0.013702 lps_NM [extracellular space] + 0.0077376 Putrescine [cytosol] + 0.000223 5,10-Methylenetetrahydrofolate [cytosol] + 0.000223 Flavin adenine dinucleotide oxidized [cytosol] + 0.000223 Protoheme C34H30FeN4O4 [cytosol] + 0.007106 Iron (Fe3+) [cytosol] + 0.000223 Thiamine diphosphate [cytosol] + 0.000447 Nicotinamide adenine dinucleotide phosphate [cytosol] + 0.003158 Molybdate [cytosol] + 0.011843 Ammonium [cytosol] + 0.000223 5,6,7,8-Tetrahydrofolate [cytosol] + 0.000223 10-Formyltetrahydrofolate [cytosol] + 0.003158 Co2+ [cytosol] + 0.003158 cu2 [cytosol] + 0.000223 Pyridoxal 5'-phosphate [cytosol] + 0.004737 ca2 [cytosol] + 0.000223 2-Octaprenyl-6-hydroxyphenol [cytosol] + 0.000576 Coenzyme A [cytosol] + 0.007106 Fe2+ [cytosol] + 0.1776 Potassium [cytosol] + 0.007895 Magnesium [cytosol] + 0.003948 Sulfate [cytosol] + 0.000223 Siroheme C42H36FeN4O16 [cytosol] + 0.004737 Chloride [cytosol] + 0.001831 Nicotinamide adenine dinucleotide [cytosol] + 0.000223 Riboflavin C17H20N4O6 [cytosol] + 0.000223 S-Adenosyl-L-methionine [cytosol] + 0.003158 Manganese [cytosol] + 0.003158 zn2 [cytosol] + 5.5e-05 Undecaprenyl diphosphate [cytosol] + 52.84 ATP C10H12N5O13P3 [cytosol] + 52.84 H2O [cytosol] => 52.84 H+ [cytosol] + 52.84 ADP C10H12N5O10P2 [cytosol] + 52.84 Phosphate [cytosol] + M_capminusbiomass [cytosol]

Biomass reaction Nm_biomass: 0.1483 lipid_NM [periplasm] + 5.55 M_protein [cytosol] + 0.0798 DNA [cytosol] + 0.4432 RNA c [cytosol] + 0.1389 pepglycan_NM [periplasm] + 0.013702 lps_NM [extracellular space] + 0.00146 capsule_NM [extracellular space] + 0.0077376 Putrescine [cytosol] + 0.000223 5,10-Methylenetetrahydrofolate [cytosol] + 0.000223 Flavin adenine dinucleotide oxidized [cytosol] + 0.000223 Protoheme C34H30FeN4O4 [cytosol] + 0.007106 Iron (Fe3+) [cytosol] + 0.000223 Thiamine diphosphate [cytosol] + 0.000447 Nicotinamide adenine dinucleotide phosphate [cytosol] + 0.003158 Molybdate [cytosol] + 0.011843 Ammonium [cytosol] + 0.000223 5,6,7,8-Tetrahydrofolate [cytosol] + 0.000223 10-Formyltetrahydrofolate [cytosol] + 0.003158 Co2+ [cytosol] + 0.003158 cu2 [cytosol] + 0.000223 Pyridoxal 5'-phosphate [cytosol] + 0.004737 ca2 [cytosol] + 0.000223 2-Octaprenyl-6-hydroxyphenol [cytosol] + 0.000576 Coenzyme A [cytosol] + 0.007106 Fe2+ [cytosol] + 0.1776 Potassium [cytosol] + 0.007895 Magnesium [cytosol] + 0.003948 Sulfate [cytosol] + 0.000223 Siroheme C42H36FeN4O16 [cytosol] + 0.004737 Chloride [cytosol] + 0.001831 Nicotinamide adenine dinucleotide [cytosol] + 0.000223 Riboflavin C17H20N4O6 [cytosol] + 0.000223 S-Adenosyl-L-methionine [cytosol] + 0.003158 Manganese [cytosol] + 0.003158 zn2 [cytosol] + 5.5e-05 Undecaprenyl diphosphate [cytosol] + 52.84 ATP C10H12N5O13P3 [cytosol] + 52.84 H2O [cytosol] => 52.84 H+ [cytosol] + 52.84 ADP C10H12N5O10P2 [cytosol] + 52.84 Phosphate [cytosol] + M_biomass [cytosol]